# fructokinase
KEGG ortholog K00847
Symbol: scrK
EC: 2.7.1.4

Reactions catalysed
* ATP + D-Fructose <=> ADP + D-Fructose 6-phosphate (R00760)
* ATP + D-Fructose <=> ADP + beta-D-Fructose 6-phosphate (R00867)
* ATP + beta-D-Fructose <=> ADP + beta-D-Fructose 6-phosphate (R03920)

Pathways
* Fructose and mannose metabolism (map00051)
* Starch and sucrose metabolism (map00500)
* Amino sugar and nucleotide sugar metabolism (map00520)
* Metabolic pathways (map01100)
* Biosynthesis of secondary metabolites (map01110)
* Biosynthesis of nucleotide sugars (map01250)

Functional classification
* Enzymes > 2. Transferases > 2.7  Transferring phosphorus-containing groups > 2.7.1  Phosphotransferases with an alcohol group as acceptor > 2.7.1.4  fructokinase

Genes in model organisms
* Arabidopsis thaliana (thale cress): AT1G06020, AT1G06030, AT1G50390, AT1G66430, AT2G31390, AT3G59480, AT4G10260, AT5G51830
* Escherichia coli K-12 MG1655: mak
* Bacillus subtilis subsp. subtilis 168: gmuE, ydjE
* Oryza sativa japonica (Japanese rice): FKI, 4340579, FKII
* Pseudomonas aeruginosa PAO1: mtlZ
* Synechocystis sp. PCC 6803: cscK

Cross-references
* COG: COG0524
* GO: 0008865

References
* Jiang H et al. Isolation and characterization of two fructokinase cDNA clones from rice. Phytochemistry 62:47-52 (2003) doi:10.1016/s0031-9422(02)00428-4
